Text mining of the figure suggests these Homo sapiens genes: TLR3, TBK1, IRF3, IRF7, TANK, SOCS1

Caption: The model for gga-miR-155-mediated enhancement of IFN-α/β expression for the suppression of IBDV replication. Infection with IBDV, a double-stranded RNA virus, triggers TLR3 signaling pathway and gga-miR-155 expression. gga-miR-155 enhances IFN-α/β expression and suppresses infectious burse disease virus replication via targeting the negative regulators, SOCS1 and TANK.
Paper: gga-miR-155 Enhances Type I Interferon Expression and Suppresses Infectious Burse Disease Virus Replication via Targeting SOCS1 and TANK. Bin Wang, et al. Front Cell Infect Microbiol. 2018;8:55. PMC5845882, F8
Pathway figure: gga-miR-155 and the suppression of IBDV replication
